Organism: Homo sapiens

Regulation collected from pathway and interaction resources:
BCL2 (Apoptosis regulator Bcl-2) inhibits [this gene product] [HPRD, SPIKE; PMID 12019168]
TP53 (Cellular tumor antigen p53) activates [this gene product] [SPIKE, Wang; PMID 11030628]
Signalling regulators without a cited paper, each activates [this gene product]: BBC3, CSE1L, TP73 [Wang]
TP53 (Cellular tumor antigen p53) induces transcription of [this gene product] [DoRothEA-reviews, ExTRI, IntAct, KEGG, TFactS, DoRothEA confidence A; PMID 15031205, 23149944]
Small molecules without a cited paper, each acts on [this gene product]: 3385, 41867 [CancerDrugsDB]
Binding partners, no direction known: BBC3 [KEGG]; BBC3 [KEGG]

Intercellular roles and location: intracellular, transmembrane

Target: TP53AIP1
Identifier: Q9HCN2
Protein name: p53-regulated apoptosis-inducing protein 1